bacillithiol biosynthesis

Organisms with evidence: Bacillus subtilis subsp. subtilis str. 168
Source: MetaCyc

Identifier: PWY8J2-1
Pathway class: Reductant Biosynthesis
Linked pathways: UDP-N-acetyl-α-D-glucosamine -> UDP-N-acetyl-D-glucosamine biosynthesis I
Expected taxonomic range: Bacteria

Reactions in order:
1. UDP-N-acetyl-α-D-glucosamine + (S)-malate => (S)-malyl N-acetyl-α-D-glucosaminide + UDP + H+ (EC 2.4.1.M61; RXN8J2-1)
   enzyme: L-malate glycosyltransferase [Bacillus subtilis], encoded by bshA (BSU22460)
2. (S)-malyl N-acetyl-α-D-glucosaminide + H2O => (S)-malyl α-D-glucosaminide + acetate (EC 3.5.1.M15; RXN8J2-2)
   enzyme: malyl-N-acetyl-D-glucosamine N-acetyl hydrolase [Bacillus subtilis], encoded by bshB1 (BSU22470), bshB2 (BSU19460)
3. ATP + (S)-malyl α-D-glucosaminide + L-cysteine => ADP + phosphate + bacillithiol + H+ (EC 6.3.1.M5; RXN8J2-3)
   enzyme: bacillithiol synthase [Bacillus subtilis], encoded by bshC (BSU15120)

Genes (4): bshA, bshB1, bshB2, bshC
